# cyanophycinase
KEGG ortholog K13282
Symbol: cphB
EC: 3.4.15.6

## Reactions catalysed
- [L-Asp(4-L-Arg)]n+1(n) + H2O <=> [L-Asp(4-L-Arg)]n(n-1) + L-Asp(4-L-Arg) (R09722)

## Functional classification
- KEGG Orthology (KO) > Brite Hierarchies > Protein families: metabolism > Peptidases and inhibitors
- Enzymes > 3. Hydrolases > 3.4  Acting on peptide bonds (peptidases) > 3.4.15  Peptidyl-dipeptidases > 3.4.15.6  cyanophycinase
- Peptidases and inhibitors > Serine peptidases > Family S51

## Genes in model organisms
- Synechocystis sp. PCC 6803: slr2001

## Cross-references
- COG: COG4242

## References
- Richter R et al. Cyanophycinase, a peptidase degrading the cyanobacterial reserve material multi-L-arginyl-poly-L-aspartic acid (cyanophycin): molecular cloning of the gene of Synechocystis sp. PCC 6803, expression in Escherichia coli, and biochemical characterization of the purified enzyme. Eur J Biochem 263:163-9 (1999) doi:10.1046/j.1432-1327.1999.00479.x
